Enzyme: N-(2-amino-2-carboxyethyl)-L-glutamate synthase
EC 2.5.1.140
Class: Transferases > Transferring alkyl or aryl groups, other than methyl groups > Transferring alkyl or aryl groups, other than methyl groups (only sub-subclass identified to date)
Systematic name: O-phospho-L-serine:L-glutamate N-(2S)-2-amino-2-carboxyethyltransferase
Also called: SbnA; ACEGA synthase

[Reaction]
* O-phospho-L-serine + L-glutamate = N-[(2S)-2-amino-2-carboxyethyl]-L-glutamate + phosphate

[Reactions in KEGG]
* O-Phospho-L-serine + L-Glutamate <=> N-[(2S)-2-Amino-2-carboxyethyl]-L-glutamate + Orthophosphate (R11705)

[Substrates]
* O-phospho-L-serine; L-glutamate

[Products]
* N-[(2S)-2-amino-2-carboxyethyl]-L-glutamate; phosphate

[Pathways]
* Biosynthesis of various other secondary metabolites (map00997)
* Biosynthesis of various antibiotics (map00998)
* Metabolic pathways (map01100)
* Biosynthesis of secondary metabolites (map01110)

[Comment]
* The enzyme, characterized from the bacterium Staphylococcus aureus, is involved in the biosynthesis of the siderophore staphyloferrin B.

[Orthologs]
* N-(2-amino-2-carboxyethyl)-L-glutamate synthase (sbnA, K21949)

[History]
* EC 2.5.1.140 created 2017

[References]
* Beasley FC et al. Mutation of L-2,3-diaminopropionic acid synthase genes blocks staphyloferrin B synthesis in Staphylococcus aureus. BMC Microbiol 11:199 (2011) PMID:21906287
* Kobylarz MJ et al. Synthesis of L-2,3-diaminopropionic acid, a siderophore and antibiotic precursor. Chem Biol 21:379-88 (2014) PMID:24485762
